ABC transporters (part 2 of 2)

Organism: Bacillus subtilis 168
Source: SubtiWiki functional category

Genes and their functions (part 2 of 2):
- fhuD (BSU_33320): siderophore uptake
   product: hydroxamate siderophore ABC transporter (only ferrichrome) (binding protein)
   localization: cell membrane (according to Swiss-Prot),  extracellular (signal peptide) [PMID 18957862]
- fhuG (BSU_33300): siderophore uptake
   product: hydroxamate siderophore ABC transporter (ferrichrome und ferrioxamine) (permease)
   localization: cell membrane (according to UniProt)
- fpbN (BSU_03800): acquisition of iron
   product: petrobactin ABC transporter (permease)
   reaction: uptake of the siderophore petrobactin [PMID 19955416]
   localization: cell membrane [PMID 10092453]
- fpbO (BSU_03810): acquisition of iron
   product: petrobactin ABC transporter (permease)
   reaction: uptake of the siderophore petrobactin [PMID 19955416]
   localization: cell  membrane [PMID 10092453]
- fpbP (BSU_03820): acquisition of iron
   product: petrobactin ABC transporter (ATP-binding protein)
   reaction: uptake of the siderophore petrobactin [PMID 19955416]; Fe(III)-siderophore + ATP + H2O => Fe(III)-siderophore + ADP + H+ + phosphate (according to UniProt)
   localization: associated to the membrane (via fpbN-fpbO) [PMID 10092453]
- fpbQ (BSU_03830): acquisition of iron
   product: petrobactin ABC transporter (binding protein)
   reaction: uptake of the siderophore petrobactin [PMID 19955416]
   localization: associated to the membrane (via fpbN-fpbO) [PMID 10092453, 18763711]; extracellular (signal peptide) [PMID 18957862]
- yfhA (BSU_08460): acquisition of iron
   product: ABC transporter for the siderophore schizokinen and arthrobactin (permease)
   localization: cell membrane [PMID 10092453]
- yfiY (BSU_08440): acquisition of iron
   product: ABC transporter for the siderophore schizokinen and arthrobactin (binding protein)
   modification: phosphorylation on (Ser-290 OR Thr-302) [PMID 17218307]
   localization: associated to the membrane (via yfhA-yfiZ) [PMID 10092453, 18763711]; extracellular (signal peptide) [PMID 18957862]
- yfiZ (BSU_08450): acquisition of iron
   product: ABC transporter for the siderophore schizokinen and arthrobactin (permease)
   localization: cell membrane [PMID 10092453]
- yhfQ (BSU_10330): iron uptake
   product: iron/ citrate ABC transporter (solute-binding protein)
   localization: associated to the membrane (via fecD-fecE) [PMID 10092453, 18763711]
- yusV (BSU_32940): acquisition of iron
   product: ABC transporter for the siderophores Fe-enterobactin, Fe-bacillibactin, schizokinen and arthrobactin  (ATP-binding protein)
   reaction: ATPase for the feuA-feuB-feuC siderophore ABC transporter and for the yfhA-yfiY-yfiZ siderophore ABC transporter
   localization: associated to the membrane (via feuB-feuC and yfhA-yfiZ) [PMID 10092453]
- yxeB (BSU_39610): siderophore uptake
   product: hydroxamate siderophore ABC transporter
   localization: extracellular (signal peptide) [PMID 18957862]; membrane, lipid modification as retention signal [PMID 18763711]
- mntA (BSU_30770): manganese uptake
   product: manganese ABC transporter (binding protein)
   localization: cell membrane (according to Swiss-Prot),  extracellular lipoprotein (signal peptide) [PMID 18957862]
- mntB (BSU_30760): manganese uptake
   product: manganese ABC transporter (ATP-binding protein)
   localization: cell membrane (according to UniProt)
- mntC (BSU_30750): manganese uptake
   product: manganese ABC transporter (membrane protein)
   localization: cell membrane (according to UniProt)
- mntD (BSU_30740): manganese uptake
   product: manganese ABC transporter (permease)
   localization: cell membrane (according to UniProt)
- pstA (BSU_24970): high-affinity phosphate uptake
   product: phosphate ABC transporter (permease)
   localization: membrane protein [PMID 10092453]
- pstBA (BSU_24960): high-affinity phosphate uptake
   product: phosphate ABC transporter (ATP-binding protein)
   EC: 3.6.3.27
   reaction: ATP + H2O + phosphate => ADP + H+ + 2 phosphate (according to UniProt)
   localization: cell membrane (according to UniProt)
- pstBB (BSU_24950): high-affinity phosphate uptake
   product: phosphate ABC transporter (ATP-binding protein)
   EC: 3.6.3.27
   reaction: ATP + H2O + phosphate => ADP + H+ + 2 phosphate (according to UniProt)
- pstC (BSU_24980): high-affinity phosphate uptake
   product: phosphate ABC transporter (permease)
   localization: membrane protein [PMID 10092453]
- pstS (BSU_24990): high-affinity phosphate uptake
   product: phosphate ABC transporter (binding protein)
   modification: phosphorylated on ser/ thr/ tyr [PMID 16493705]
   localization: cell membrane (according to UniProt); extracellular (signal peptide) [PMID 18957862]
- ssuA (BSU_08840): sulfonate uptake
   product: aliphatic sulfonate ABC transporter (binding lipoprotein)
   localization: associated to the membrane (via ssuC) [PMID 10092453]
- ssuB (BSU_08830): sulfonate uptake
   product: aliphatic sulfonate ABC transporter (ATP-binding protein)
   localization: associated to the membrane (via ssuC) [PMID 10092453]
- ssuC (BSU_08850): sulfonate uptake
   product: aliphatic sulfonate ABC transporter (permease)
   localization: cell membrane [PMID 10092453]
- yvgL (BSU_33380): unknown
   product: ABC transporter (binding protein)
   localization: cell membrane (according to UniProt)
- yvgM (BSU_33390): unknown
   product: ABC transporter (permease)
   localization: cell membrane (according to UniProt)
- znuA (BSU_02850): zinc uptake
   product: ABC transporter for zinc (binding protein)
   localization: inner spore membrane [PMID 30602489, 26731423]
- znuB (BSU_02870): zinc uptake
   product: ABC transporter for zinc (permease)
   localization: cell membrane (according to UniProt)
- znuC (BSU_02860): zinc uptake
   product: ABC transporter for zinc (ATP-binding protein)
   EC: 3.6.3.-
   localization: cell membrane (according to UniProt)
- yvrA (BSU_33160): uptake of cobalamin
   product: ABC transporter (ATP binding domain)
- yvrB (BSU_33170): uptake of cobalamin
   product: ABC transporter (membrane domain)
   localization: cell membrane (according to UniProt)
- yvrC (BSU_33180): uptake of cobalamin
   product: ABC transporter (binding protein)
   localization: cell membrane (according to UniProt)
- bmrA (BSU_34820): multiple antibiotic resistance
   product: multidrug ABC transporter (ATP-binding protein)
   localization: membrane [PMID 10092453]
- bmrC (BSU_09710): multiple antibiotic resistance
   product: multidrug ABC transporter (ATP-binding protein)
   localization: cell membrane [PMID 10092453]
- bmrD (BSU_09720): multiple antibiotic resistance
   product: multidrug ABC transporter (ATP-binding protein)
   localization: cell membrane [PMID 10092453]
- lnrL (BSU_08310): resistance to linearmycin
   product: ABC transporter (ATP-binding protein)
   localization: membrane associated (via lnrM-lnrN) [PMID 10092453]
- lnrM (BSU_08320): resistance to linearmycin
   product: ABC transporter (membrane protein)
   localization: cell membrane (according to UniProt)
- lnrN (BSU_08330): resistance to linearmycin
   product: ABC transporter (membrane protein)
   localization: cell membrane (according to UniProt)
- albC (BSU_37390): export of antilisterial bacteriocin (subtilosin)
   product: ABC transporter (ATP-binding protein)
   localization: membrane associated (via albD) [PMID 10092453]
- albD (BSU_37400): export of antilisterial bacteriocin (subtilosin)
   product: ABC transporter (membrane protein)
   localization: cell membrane (according to UniProt)
- sunT (BSU_21470): sublancin export and processing
   product: sublancin 168 lantibiotic ABC transporter
   localization: membrane [PMID 10092453]
- bceA (BSU_30380): protection of cell wall biosynthetic targets from inhibition by antimicrobial peptides
   product: ABC transporter (ATP-binding protein) for target protection of cell wall synthesis
   reaction: releaves intermediates of the lipid II cycle from the inhibitory interaction with antimicrobial peptides such as bacitracin [PMID 31871088]
   effectors: the activity of the bceA-bceB ABC transporter is inhibited by heptaprenyl pyrophosphate which accumulates in a ytpB mutant [PMID 24806199]
   localization: membrane associated (via bceB) [PMID 12890034]
- bceB (BSU_30370): protection of cell wall biosynthetic targets from inhibition by antimicrobial peptides
   product: ABC transporter for target protection of cell wall synthesis
   reaction: binds bacitracin, KD: 60 nM [PMID 25118291]; inhibits bceS autophosphorylation activity in the absence of bacitracin [PMID 25118291]; releaves intermediates of the lipid II cycle from the inhibitory interaction with antimicrobial peptides such as bacitracin [PMID 31871088]
   effectors: the activity of the bceA-bceB ABC transporter is inhibited by heptaprenyl pyrophosphate which accumulates in a ytpB mutant [PMID 24806199]
   localization: cell membrane (according to UniProt)
- epeA (BSU_40150): control of liaR-liaS activity
   product: ABC transporter, ATP-binding protein
   localization: membrane associated (via epeB) [PMID 10092453]
- epeB (BSU_40140): control of liaR-liaS activity
   product: ABC transporter, permease
   localization: cell membrane [PMID 10092453]
- psdA (BSU_34700): export of toxic peptides
   product: ABC transporter (ATP-binding protein)
   localization: membrane associated (via psdB) [PMID 10092453]
- psdB (BSU_34690): export of toxic peptides
   product: ABC transporter (permease)
   localization: cell membrane (according to UniProt)
- skfE (BSU_01950): export of the spore killing factor skfA
   product: ABC transporter (ATP-binding protein)
   EC: 3.6.3.25
   reaction: ATP + H2O + sulfate => ADP + H+ + phosphate + sulfate (according to UniProt); ATP + H2O + thiosulfate => ADP + H+ + phosphate + thiosulfate (according to UniProt)
   localization: cell membrane (according to UniProt)
- skfF (BSU_01960): export of the spore killing factor skfA
   product: ABC transporter (permease)
   localization: cell membrane (according to UniProt)
- yknY (BSU_14360): resistance to sdpC toxin
   product: ABC transporter (ATP-binding protein, exporter)
   localization: membrane associated (via yknZ) [PMID 10092453]
- yknZ (BSU_14370): resistence against sdpC toxin
   product: ABC transporter (permease)
   localization: cell membrane (according to UniProt)
- yxdL (BSU_39640): export of toxic peptides
   product: ABC transporter (ATP-binding protein)
   localization: plasma membrane (according to UniProt)
- yxdM (BSU_39630): export of toxic peptides
   product: ABC transporter (permease)
   localization: cell membrane (according to UniProt)
- yxlF (BSU_38660): unknown
   product: ABC transporter (ATP-binding protein)
- yxlG (BSU_38650): unknown
   product: ABC transporter (membrane protein)
   localization: cell membrane (according to UniProt)
- tagG (BSU_35710): Biosynthesis of teichoic acid
   product: ABC transporter for teichoic acid translocation (permease)
   localization: cell membrane (according to UniProt)
   essential: yes
- tagH (BSU_35700): Biosynthesis of teichoic acid
   product: ABC transporter for teichoic acid translocation (ATP-binding protein)
   EC: 3.6.3.40
   reaction: ATP + H2O + teichoic acid(Side 1) => ADP + phosphate + teichoic acid(Side 2) (according to UniProt)
   localization: membrane associated (via tagG) [PMID 10092453]
   essential: yes
- natA (BSU_02750): sodium export
   product: Na+ ABC transporter (export) (ATP-binding protein)
   reaction: ATP + H2O + Na+ => ADP + H+ + Na+ + phosphate (according to UniProt)
   localization: membrane associated (via natB) [PMID 10092453]
- natB (BSU_02760): sodium export
   product: Na+ ABC transporter (export) (membrane protein)
   reaction: ATP + H2O + Na+ => ADP + H+ + Na+ + phosphate (according to UniProt)
   localization: cell membrane (according to UniProt)
- ycbN (BSU_02570): unknown
   product: ABC transporter (ATP-binding protein)
- ycbO (BSU_02580): unknown
   localization: cell membrane (according to UniProt)
- yclH (BSU_03730): unknown
   product: ABC transporter (ATP-binding protein)
   localization: membrane associated (via yclI) [PMID 10092453]
- yclI (BSU_03740): unknown
   product: ABC transporter (membrane protein)
   localization: cell membrane (according to UniProt)
- ydbJ (BSU_04490): unknown
   product: ABC transporter (ATP-binding protein)
   localization: membrane associated (via ydbK) [PMID 10092453]
- ydbK (BSU_04500): unknown
   product: ABC transporter (membrane protein)
   localization: cell membrane (according to UniProt)
- yfiB (BSU_08210): unknown
   product: ABC transporter (ATP-binding protein)
   localization: cell membrane [PMID 10092453]
- yfiC (BSU_08220): unknown
   product: ABC transporter (membrane protein)
   localization: cell membrane [PMID 10092453]
- ygaD (BSU_08690): export of polymiyxin B
   product: ABC-type exporter for polymyxin B
   reaction: binding and export of polymyxin B [PMID 39924090]
   localization: cell membrane [PMID 10092453]
- yhaP (BSU_09900): unknown
   product: ABC transporter (membrane protein)
   localization: cell membrane (Septum) [PMID 16479537]
- yhaQ (BSU_09890): unknown
   product: ABC transporter (ATP-binding protein)
   localization: membrane associated (via yhaP) [PMID 10092453]
- yhcE (BSU_09050): unknown
   product: ABC transporter (membrane protein)
   localization: cell membrane (according to UniProt)
- yhcG (BSU_09070): unknown
   product: ABC transporter (ATP-binding protein)
   localization: membrane (via yhcE) [PMID 10092453]
- yhcH (BSU_09080): unknown
   product: ABC transporter (ATP-binding protein)
   localization: membrane associated (via yhcI) [PMID 10092453]
- yhcI (BSU_09090): unknown
   product: ABC transporter (membrane protein)
   localization: cell membrane (according to UniProt)
- yknU (BSU_14320): unknown
   product: ABC transporter (ATP-binding protein)
   localization: cell membrane [PMID 10092453]
- yknV (BSU_14330): unknown
   product: ABC transporter (membrane protein)
   localization: cell membrane [PMID 10092453]
- ythP (BSU_30010): unknown
   product: ABC transporter (ATP-binding protein)
- ythQ (BSU_30000): unknown
   product: ABC transporter (membrane protein)
   localization: cell membrane (according to UniProt)
- yvfR (BSU_34090): unknown
   product: ABC transporter (ATP-binding protein)
   localization: plasma membrane (according to UniProt)
- yvfS (BSU_34080): unknown
   product: ABC transporter (transmembrane subunit)
   localization: cell membrane (according to UniProt)
- yvrN (BSU_33260): unknown
   product: ABC transporter (membrane protein)
   localization: cell membrane (according to UniProt)
- yvrO (BSU_33270): unknown
   product: ABC transporter (ATP-binding protein)
   modification: phosphorylated on Arg-161 [PMID 22517742]
   localization: membrane associated (via yvrN) [PMID 10092453]
- ywjA (BSU_37230): unknown
   product: ABC transporter (ATP-binding protein)
   localization: cell membrane (according to UniProt)
- yybJ (BSU_40620): unknown
   product: ABC transporter (ATP-binding protein)
- yybK (BSU_40610): unknown
   product: ABC transporter (membrane protein)
- yybL (BSU_40600): unknown
   product: ABC transporter (permease)
- bmrC (BSU_09710): multiple antibiotic resistance
   product: multidrug ABC transporter (ATP-binding protein)
   localization: cell membrane [PMID 10092453]
- bmrD (BSU_09720): multiple antibiotic resistance
   product: multidrug ABC transporter (ATP-binding protein)
   localization: cell membrane [PMID 10092453]
- cydC (BSU_38740): required for expression of cytochrome bd
   product: ABC transporter  (membrane protein)
   localization: cell membrane [PMID 10092453]
- cydD (BSU_38730): required for expression of cytochrome bd
   product: ABC transporter  (ATP-binding protein)
   localization: cell membrane [PMID 10092453]
- ecsA (BSU_10040): regulation of the secretion apparatus and of intra-membrane proteolysis
   product: ABC transporter (ATP-binding protein)
   localization: membrane associated (via ecsB) [PMID 10092453]
- ecsB (BSU_10050): regulation of the secretion apparatus and of intra-membrane proteolysis
   product: ABC transporter ( membrane protein)
   localization: cell membrane (according to UniProt)
- ftsE (BSU_35260): control of cell wall synthesis
   product: ABC transporter (ATP-binding protein)
   reaction: necessary for the autolysin activity of cwlO [PMID 23855774]
   localization: membrane associated (via ftsX) [PMID 18573177]
- ftsX (BSU_35250): control of cell wall synthesis
   product: ABC transporter (membrane protein)
   reaction: necessary for the autolysin activity of cwlO [PMID 23855774]
   localization: cell membrane [PMID 23869552]
- sufC (BSU_32710): synthesis of Fe-S clusters
   product: ABC transporter (ATP-binding protein)
   reaction: synthesis of Fe-S-clusters (the sufB-sufC-sufD complex) [PMID 29292548]
   modification: phosphorylated on ser/ thr/ tyr [PMID 16493705]
   essential: yes
- lplA (BSU_07100): unknown
   localization: associated to the membrane (via lplB-lplC) [PMID 10092453]
- lplB (BSU_07110): unknown
   localization: cell membrane [PMID 10092453]
- lplC (BSU_07120): unknown
   localization: cell membrane [PMID 10092453]
- yckA (BSU_03370): unknown
   localization: cell membrane [PMID 10092453]
- yckB (BSU_03380): unknown
   localization: associated to the membrane (via yckA) [PMID 10092453]
- yhcJ (BSU_09110): unknown
   localization: cell membrane (according to UniProt)
- yhjP (BSU_10590): unknown
- yjkA (BSU_12240): unknown
   product: ABC transporter (membrane protein)
   localization: cell membrane [PMID 10092453]
- yjkB (BSU_12250): unknown
   product: ABC transporter (ATP-binding protein)
   localization: associated to the membrane (via yjkA) [PMID 10092453]
- ylmA (BSU_15340): unknown
- ytlA (BSU_30595): unknown
   product: putative ABC transporter (binding protein)
   localization: cell membrane (according to UniProt)
- ytlC (BSU_30610): unknown
   product: ABC transporter (ATP-binding protein)
- ytlD (BSU_30620): unknown
   product: ABC transporter (permease)
   localization: cell membrane (according to UniProt)
- ytrB (BSU_30450): unknown
   product: ABC transporter (ATP-binding protein)
   localization: cell membrane (via ytrC-ytrD) [PMID 10986249]
- ytrC (BSU_30440): unknown
   product: ABC transporter (hydrophobic protein, probably channel protein)
   localization: cell membrane (according to UniProt)
- ytrD (BSU_30430): unknown
   product: ABC transporter (hydrophobic protein, probably channel protein)
   localization: cell membrane [PMID 41347500]
- ytrE (BSU_30420): unknown
   product: ABC transporter (ATP-binding protein)
   reaction: ATP hydrolysis [PMID 41161309]
   kinetics: Vmax 248 ± 11 nmol ATP/min/mg [PMID 41161309]; Michaelis constant (Km) 317 ± 6 μM for ATP [PMID 41161309]
   localization: cell membrane (via ytrF) [PMID 41161309]
- ytrF (BSU_30410): unknown
   product: ABC transporter (membrane protein)
   localization: cell membrane [PMID 10986249]
